Organism: Clostridium perfringens (strain SM101 / Type A)

Sub-pathway: 5-aminolevulinate from L-glutamyl-tRNA(Glu)
Step 1 of 2: Glutamyl-tRNA reductase, gene hemA (CPR_1424), UniProt Q0ST14, EC 1.2.1.70
  (S)-4-amino-5-oxopentanoate + tRNA(Glu) + NADP(+) = L-glutamyl-tRNA(Glu) + NADPH + H(+) [RHEA:12344]
  Evidence for the pathway: by sequence model
Step 2 of 2: Glutamate-1-semialdehyde 2,1-aminomutase, gene hemL (CPR_1419), UniProt Q0ST19, EC 5.4.3.8
  (S)-4-amino-5-oxopentanoate = 5-aminolevulinate [RHEA:14265]
  Cofactors: pyridoxal 5'-phosphate
  Location: Cytoplasm
  Evidence for the pathway: by sequence model

Sub-pathway: coproporphyrinogen-III from 5-aminolevulinate
Step 2 of 4: Porphobilinogen deaminase, gene hemC (CPR_1422), UniProt Q0ST16, EC 2.5.1.61
  4 porphobilinogen + H2O = hydroxymethylbilane + 4 NH4(+) [RHEA:13185]
  Cofactors: dipyrromethane
  Evidence for the pathway: by sequence model

Pathway: protoporphyrin-IX biosynthesis (porphyrin-containing compound metabolism) in Clostridium perfringens (strain SM101 / Type A).
